ModelSEED biochemistry: compounds

8-(cyclopentylmethyl)-6-(4-hydroxyphenyl)-2-[(4-hydroxyphenyl)methyl]-7H-imidazo[1,2-a]pyrazin-3-one (cpd36016): formula C25H25N3O3, charge 0, mass 415.491; SMILES Oc1ccc(Cc2nc3c(CC4CCCC4)nc(-c4ccc(O)cc4)cn3c2O)cc1; InChIKey YBLMZJSGNQTCLU-UHFFFAOYSA-N; synonyms coelenterazine cp; MetaCyc CPD-20230
1alpha-hydroxy-phaseollone (cpd36019): formula C20H18O5, charge 0, mass 338.359; SMILES CC1(C)C=Cc2c(ccc3c2O[C@@H]2[C@H]3COC3=CC(=O)C=C[C@@]32O)O1; InChIKey XBSGPVUHRGTYRA-BOUXLOLZSA-N; synonyms 1alpha-hydroxyphaseollone; MetaCyc CPD-17459; reaction: O2 + H+ + Phaseolin + NADH-P-OR-NOP <=> H2O + NAD-P-OR-NOP + 1alpha-hydroxy-phaseollone (rxn45245)
solanacol (cpd36022): formula C19H18O6, charge 0, mass 342.348; SMILES CC1=C[C@H](O/C=C2/C(=O)O[C@@H]3c4c(ccc(C)c4C)[C@H](O)[C@H]23)OC1=O; InChIKey LFVSQVHIKFDYFI-LGIIKBFTSA-N; MetaCyc CPD-20505
tetraborate (cpd36023): formula H2B4O7, charge 0, mass 155.244; SMILES OB1OB2OB(O)OB(O1)O2; InChIKey XDVOLDOITVSJGL-UHFFFAOYSA-N; MetaCyc CPD0-2516
flexixanthin (cpd36024): formula C40H54O3, charge 0, mass 582.865; SMILES CC1=C(/C=C/C(C)=C/C=C/C(C)=C/C=C/C=C(C)/C=C/C=C(C)/C=C/C=C(C)/C=C/CC(C)(C)O)C(C)(C)CC(O)C1=O; InChIKey LLKMUZAISVDKFO-WYRSRSBYSA-N; MetaCyc CPD-20677; reaction: O2 + Donor-H2 + deoxyflexixanthin <=> H2O + Acceptor + flexixanthin (rxn45889)
isorhamnetin 3-O-(4"-O-p-coumaroyl)-glucoside (cpd36026): formula C31H27O14, charge -1, mass 624.554; SMILES COc1cc(-c2oc3cc([O-])cc(O)c3c(=O)c2O[C@@H]2O[C@H](CO)[C@@H](OC(=O)/C=C/c3ccc(O)cc3)[C@H](O)[C@H]2O)ccc1O; InChIKey LKWIXESNIMZHTI-ZNTBQNMRSA-M; synonyms isorhamnetin 3-O-(4"-O-4-coumaroyl)-glucoside; MetaCyc CPD-14993; reaction: 4-Coumaroyl-CoA + isorhamnetin 3-O-glucoside <=> CoA + isorhamnetin 3-O-(4"-O-p-coumaroyl)-glucoside (rxn45679)
4-{[(2E)-3,7-dimethylocta-2,6-dien-1-yl]oxy}-7H-furo[3,2-g]chromen-7-one (cpd36027): formula C21H22O4, charge 0, mass 338.402; SMILES CC(C)=CCC/C(C)=C/COc1c2ccoc2cc2oc(=O)ccc12; InChIKey DBMJZOMNXBSRED-OQLLNIDSSA-N; synonyms 5-geranoxypsoralen; bergamottin; MetaCyc CPD-20605
6,8-di-C-glucosyl-2-hydroxynaringenin (cpd36028): formula C27H31O16, charge -1, mass 611.532; SMILES O=C1CC(O)(c2ccc(O)cc2)Oc2c1c(O)c([C@@H]1O[C@H](CO)[C@@H](O)[C@H](O)[C@H]1O)c([O-])c2[C@@H]1O[C@H](CO)[C@@H](O)[C@H](O)[C@H]1O; InChIKey MOFALENOUFVZRM-IGHLKJQESA-M; MetaCyc CPD-20016
benzyl 2-acetamido-2-deoxy-beta-D-glucopyranoside (cpd36029): formula C15H21NO6, charge 0, mass 311.334; SMILES CC(=O)N[C@H]1[C@H](OCc2ccccc2)O[C@H](CO)[C@@H](O)[C@@H]1O; InChIKey SKOZFDIGKDPQBO-KJWHEZOQSA-N; MetaCyc CPD-19687
novclobiocin 101 (cpd36031): formula C35H37N2O11, charge -1, mass 661.684; SMILES CO[C@@H]1[C@@H](OC(=O)c2ccc(C)[nH]2)[C@@H](O)[C@H](Oc2ccc3c(=O)c(NC(=O)c4ccc(O)c(CC=C(C)C)c4)c([O-])oc3c2)OC1(C)C; InChIKey CRAFHPMYXPSXHD-YQQRZDPSSA-M; MetaCyc CPD-15509
castalagin (cpd36032): formula C41H25O26, charge -1, mass 934.641; SMILES O=C1OC[C@H]2OC(=O)c3cc(O)c([O-])c(O)c3-c3c(O)c(O)c(O)c4c3C(=O)O[C@H]([C@H]3OC(=O)c5c-4c(O)c(O)c(O)c5[C@H]3O)[C@@H]2OC(=O)c2cc(O)c(O)c(O)c2-c2c1cc(O)c(O)c2O; InChIKey UDYKDZHZAKSYCO-JLQXGYSZSA-M; MetaCyc CPD-17776
2-O-(3'-hydroxy)phytanyl-3-O-phytanyl-sn-glycero-1-phosphoserine (cpd36034): formula C46H93NO9P, charge -1, mass 835.216; SMILES CC(C)CCC[C@@H](C)CCC[C@@H](C)CCC[C@@H](C)CCOC[C@@H](COP(=O)(O)OC[C@H](N)C(=O)[O-])OCC[C@](C)(O)CCC[C@H](C)CCC[C@H](C)CCCC(C)C; InChIKey YALRQOMGANIIQK-QQLPJPLTSA-M; MetaCyc CPD-19666
KM 208 (cpd36038): formula C12H18N2O5, charge 0, mass 270.285; SMILES C[C@H]([NH3+])C(=O)N[C@@H](C[C@@H]1CCC(=O)[C@@H]2O[C@H]12)C(=O)[O-]; InChIKey XFOUAXMJRHNTOP-PFQXTLEHSA-N; synonyms (2S)-2-{[(2S)-2-azaniumylpropanoyl]amino}-3-[(1R,2S,6R)-5-oxo-7-oxabicyclo[4.1.0]hept-2-yl]propanoate; L-alanyl-3-[(1R,2R,6R)-5-oxo-7-oxabicyclo[4.1.0]hept-2-yl]-L-alanine; L-alanyl-3-[(1R,2S,6R)-5-oxo-7-oxabicyclo[4.1.0]hept-2-yl]-L-alanine; L-alanyl-L-anticapsin; bacilysin; tetaine; MetaCyc CPD-17508; ChEBI 84311; reaction: ATP + L-Alanine + 3-[(1R,2S,6R)-5-oxo-7-oxabicyclo[4.1.0]hept-2-yl]-L-alanine <=> ADP + Phosphate + H+ + KM 208 (rxn46808)
(-)-epipodophyllotoxin (cpd36039): formula C22H22O8, charge 0, mass 414.411; SMILES COc1cc([C@@H]2c3cc4c(cc3[C@@H](O)[C@H]3COC(=O)[C@H]23)OCO4)cc(OC)c1OC; InChIKey YJGVMLPVUAXIQN-LGWHJFRWSA-N; synonyms (10R,11R,15R,16S)-16-hydroxy-10-(3,4,5-trimethoxyphenyl)-4,6,13-trioxatetracyclo[7.7.0.03,7.011,15]hexadeca-1(9),2,7-trien-12-one; MetaCyc CPD-18758; reaction: O2 + Deoxypodophyllotoxin + Reduced flavin <=> H2O + H+ + Flavin + (-)-epipodophyllotoxin (rxn44130)
(2'S)-deoxymyxol 2'-(2,4-di-O-methyl-alpha-L-fucoside) (cpd36040): formula C48H70O6, charge 0, mass 743.077; SMILES CO[C@@H]1[C@H](O[C@@H](/C=C/C(C)=C/C=C/C(C)=C/C=C/C(C)=C/C=C/C=C(C)/C=C/C=C(C)/C=C/C2=C(C)CCCC2(C)C)C(C)(C)O)O[C@@H](C)[C@@H](OC)[C@H]1O; InChIKey BLYISYDKTSMYSK-GKZFAFHHSA-N; synonyms deoxymyxol 2'-dimethyl-fucoside; MetaCyc CPD-17673
(9Z,12Z,15Z,18Z)-tetracosa-9,12,15,18-tetraenoate (cpd36044): formula C24H39O2, charge -1, mass 359.571; SMILES CCCCC/C=C\C/C=C\C/C=C\C/C=C\CCCCCCCC(=O)[O-]; InChIKey MMJZTSLHOIGZPU-DOFZRALJSA-M; synonyms (9Z,12Z,15Z,18Z)-tetracosa-9,12,15,18-tetraenoic acid; (9Z,12Z,15Z,18Z)-tetracosatetraenoate; MetaCyc CPD-17326
O-octadecanoyl-L-carnitine (cpd36045): formula C25H49NO4, charge 0, mass 427.666; SMILES CCCCCCCCCCCCCCCCCC(=O)O[C@H](CC(=O)[O-])C[N+](C)(C)C; InChIKey FNPHNLNTJNMAEE-HSZRJFAPSA-N; synonyms (-)-Stearoylcarnitine; (3R)-3-(octadecanoyloxy)-4-(trimethylazaniumyl)butanoate; (R)-octadecanoylcarnitine; (R)-stearoylcarnitine; O-stearoyl-L-carnitine; Acylcarnitine C18:0; L-Stearoylcarnitine; O-octadecanoyl-(R)-carnitine; MetaCyc CPD-19742; ChEBI 84644; reaction: Carnitine + strcoa <=> CoA + O-octadecanoyl-L-carnitine (rxn47088)
1,4-dihydro-9H-imidazo[1,2-a]purin-9-one (cpd36046): formula C7H5N5O, charge 0, mass 175.149; SMILES O=c1c2[nH]cnc2[nH]c2nccn12; InChIKey JAQUADIPBIOFCE-UHFFFAOYSA-N; synonyms 1,N(2)-ethenoguanine; 1,N2-ethenoguanine; epsilonG; MetaCyc CPD-20033
Ile-Glu (cpd36048): formula C11H19N2O5, charge -1, mass 259.281; SMILES CC[C@H](C)[C@H]([NH3+])C(=O)N[C@@H](CCC(=O)[O-])C(=O)[O-]; InChIKey KTGFOCFYOZQVRJ-ZKWXMUAHSA-M; synonyms L-isoleucyl-L-glutamate; MetaCyc CPD-20375
isocyanomethane (cpd36051): formula C2H3N, charge 0, mass 41.052; SMILES [C-]#[N+]C; InChIKey ZRKSVHFXTRFQFL-UHFFFAOYSA-N; synonyms methyl isocyanide; methyl isonitrile; MetaCyc CPD-19556
Sulfines (cpd36053): formula CH2ORS, charge 1; SMILES */C=[S+]/O; synonyms a sulfine; MetaCyc Sulfines; reaction: Acceptor + Alkyl-Sulfenates <=> Donor-H2 + Sulfines (rxn48451)
9-Methyl-sphing-4-8-dienine-ceramides (cpd36058): formula C20H36NO3R, charge 0; SMILES *C(=O)N[C@@H](CO)[C@H](O)/C=C/CC/C=C(\C)CCCCCCCCC; synonyms (4E,8E)-9-methylsphinga-4,8-dienine ceramide; a 9-methyl-(4E,8E)-sphinga-4,8-dienine ceramide; a 9-methyl-sphinga-4,8-dienine ceramide; MetaCyc 9-Methyl-sphing-4-8-dienine-ceramides; ChEBI 87033; reaction: S-Adenosyl-L-methionine + Sphinga-4E-8E-dienine-Ceramides <=> S-Adenosyl-homocysteine + H+ + 9-Methyl-sphing-4-8-dienine-ceramides (rxn43767)
Non-D-Ala-Teichoic-Acid (cpd36059): synonyms a non-D-alanylated teichoic acid precursor; MetaCyc Non-D-Ala-Teichoic-Acid; reaction: Non-D-Ala-Teichoic-Acid + 1-Phosphatidyl-2-O-D-Ala-Glycerol <=> L-1-PHOSPHATIDYL-GLYCEROL + Teichoic-Acids (rxn41291)
2-Palmitoleoyl-L-Phosphatidate (cpd36064): formula C20H34O8PR, charge -2; SMILES *C(=O)OC[C@H](COP(=O)([O-])[O-])OC(=O)CCCCCCC/C=C\CCCCCC; synonyms a 1-acyl-2-palmitoleoyl-sn-glycerol 3-phosphate; MetaCyc 2-Palmitoleoyl-L-Phosphatidate; reaction: O2 + 2 H+ + 2 Reduced-ferredoxins + 2-Palmitoyl-L-Phosphatidate <=> 2 H2O + 2 Oxidized-ferredoxins + 2-Palmitoleoyl-L-Phosphatidate (rxn47576)
Phosphocholine-Glycoconjugates (cpd36065): formula C5H13NO4PR, charge 0; SMILES *OP(=O)([O-])OCC[N+](C)(C)C; synonyms a phosphorylcholine-glycoconjugate; MetaCyc Phosphocholine-Glycoconjugates
PTEROCARPANS (cpd36066): formula C15HO2R11, charge 0; SMILES *c1c(*)c(*)c2c(c1*)OC(*)C1(*)c3c(*)c(*)c(*)c(*)c3OC21*; synonyms a pterocarpan; MetaCyc PTEROCARPANS; reaction: 4R-4-2prime-dihydroxyisoflavans <=> H2O + PTEROCARPANS (rxn45271)
Syringaresinol (cpd36067): formula C22H26O8, charge 0; SMILES COc1cc(C2OCC3C(c4cc(OC)c(O)c(OC)c4)OCC23)cc(OC)c1O; InChIKey KOWMJRJXZMEZLD-UHFFFAOYSA-N; MetaCyc Syringaresinol; reaction: NADP + Dimethoxylariciresinol <=> NADPH + H+ + Syringaresinol (rxn41396)
Alpha-Dystroglycan-glycan-moiety (cpd36070): formula C68H104N3O64P3R4, charge -6; SMILES *[NH2+][C@H](C(*)=O)[C@H](*)O[C@H]1O[C@H](COP(=O)([O-])[O-])[C@@H](O[C@@H]2O[C@H](CO)[C@@H](O)[C@H](O[C@@H]3O[C@H](CO)[C@H](O)[C@H](OP(=O)([O-])OC[C@@H](O)[C@@H](O)[C@@H](O)COP(=O)([O-])OC[C@@H](O[C@@H]4OC[C@@H](O[C@@H]5O[C@H](C(=O)[O-])[C@@H](O)[C@H](O[C@H]6OC[C@@H](O)[C@H](O[C@@H]7O[C@H](C(=O)[O-])[C@@H](O)[C@H](O[C@H]8OC[C@@H](O)[C@H](O[C@@H]9O[C@H](C(=O)[O-])[C@@H](O)[C@H](O*)[C@H]9O)[C@H]8O)[C@H]7O)[C@H]6O)[C@H]5O)[C@H](O)[C@H]4O)[C@@H](O)[C@@H](O)CO)[C@H]3NC(C)=O)[C@H]2NC(C)=O)[C@H](O)[C@@H]1O; synonyms a 3-O-[beta-glucuronosyl-(1->3)-alpha-xylosyl-(1->3)]n-beta-glucuronosyl-(1->4)-[beta-D-xylosyl-(1->4)-(ribitol-5-phosphate)2-3-N-acetyl-beta-D-galactosaminyl-(1->3)-N-acetyl-beta-D-glucosaminyl-(1->4)-6-phospho-alpha-D-mannosyl)]-Ser/Thr-[protein]; a 3-O-{[beta-GlcA-(1->3)-alpha-Xyl-(1->3)]n-beta-GlcA(1->4)-beta-Xyl-(1->4)-(Rbo5P)2-3-betaGalNAc-(1->3)-betaGlucNAc-(1->4)-(P6)-O-alphaMan]-Ser/Thr-[protein]-; glycan moiety of alpha-dystroglycan; MetaCyc Alpha-Dystroglycan-glycan-moiety
2-OH-Ornithine-Lipids (cpd36071): formula C11H18N2O6R2, charge 0; SMILES *C[C@H](CC(=O)N[C@@H](CCC[NH3+])C(=O)[O-])OC(=O)C(*)O; MetaCyc 2-OH-Ornithine-Lipids; reaction: O2 + 2-Oxoglutarate + ORNITHINE-LIPIDS <=> CO2 + Succinate + 2-OH-Ornithine-Lipids (rxn46856)
Carboxypeptidase-Taq-Substrates (cpd36072): formula C4H5N2O3R3, charge 0; SMILES *[NH2+][C@@H](*)C(=O)N[C@@H](*)C(=O)[O-]; synonyms a carboxypeptidase Taq substrate; MetaCyc Carboxypeptidase-Taq-Substrates; reaction: H2O + Carboxypeptidase-Taq-Substrates <=> Amino-Acids-20 + Peptides-holder (rxn43222)
Caspase-7-Substrates (cpd36074): formula C6H7N2O5R3, charge 0; SMILES *[NH2+][C@@H](CC(=O)[O-])C(=O)N[C@@H](*)C(=O)O*; synonyms a caspase-7 substrate; MetaCyc Caspase-7-Substrates; reaction: H2O + Caspase-7-Substrates <=> H+ + Peptides-holder + Peptide-with-C-terminal-Aspartate (rxn46606)
L-alanyl-AmbE (cpd36075): formula C17H32N4O9PR2S, charge 1; SMILES *[NH2+][C@@H](COP(=O)([O-])OCC(C)(C)[C@@H](O)C(=O)NCCC(=O)NCCSC(=O)[C@H](C)[NH3+])C(*)=O; synonyms L-alanyl-[AmbE non-ribosomal peptide synthase]; O-[S-(L-alanyl)pantetheine-4'-phosphoryl]-L-serine residue; MetaCyc L-alanyl-AmbE; ChEBI 144958; reaction: L-alanyl-AmbE + L-alanyl-L-glutamyl-AmbE <=> H+ + ACP (rxn46255)
Anthocyanidin-5-glucoside-3-sambubioside (cpd36076): formula C32H31O17R8, charge 1; SMILES *c1c(*)c(*)c(-c2[o+]c3c(*)c(*)c(*)c(O[C@@H]4O[C@H](CO)[C@@H](O)[C@H](O)[C@H]4O)c3cc2O[C@@H]2O[C@H](CO)[C@@H](O)[C@H](O)[C@H]2O[C@@H]2OC[C@@H](O)[C@H](O)[C@H]2O)c(*)c1*; synonyms an anthocyanidin  5-O-beta-D-glucoside 3-O-beta-D-sambubioside; MetaCyc Anthocyanidin-5-glucoside-3-sambubioside; reaction: UDP-glucose + Anthocyanidin-3-O-sambubiosides <=> UDP + Anthocyanidin-5-glucoside-3-sambubioside (rxn41296)
Alpha-Trypsin-Chain-2 (cpd36082): formula C6H13NOR, charge 1; SMILES *C(=O)[C@@H]([NH3+])[C@@H](C)CC; synonyms alpha-trypsin chain 2; MetaCyc Alpha-Trypsin-Chain-2; reaction: H2O + TRYPSINOGENS <=> Alpha-Trypsin-Chain-2 + Alpha-trypsin-chain-1 (rxn46394)
N-Ac-L-methionyl-L-glutaminyl-Protein (cpd36085): formula C12H20N3O4RS, charge 0; SMILES *C(=O)[C@H](CCC(N)=O)NC(=O)[C@H](CCSC)NC(C)=O; synonyms Ac-Met-Gln residue; N-terminal N(alpha)-acetyl-L-methionyl-L-glutamine residue; an N-terminal Nalpha-acetyl-L-methionyl-L-glutaminyl-[protein]; MetaCyc N-Ac-L-methionyl-L-glutaminyl-Protein; ChEBI 133362; reaction: H2O + N-Ac-L-methionyl-L-glutaminyl-Protein <=> N-Acetylmethionine + L-Glutaminyl-Peptides (rxn46693)